Pathway figure: Perturbation of the metabolic network in Salmonella enterica reveals cross-talk between coenzyme A and thiamine pathways
Paper: Perturbation of the metabolic network in Salmonella enterica reveals cross-talk between coenzyme A and thiamine pathways. Dustin C. Ernst, et al. PLoS One. 2018;13(5):e0197703. PMC5965847, F1
Possible Homo sapiens genes, matched automatically to the figure's text: ACAT1, OFCC1, BRAP

Caption: (Left) The thiamine biosynthetic pathway uses the branch-point metabolite aminoimidazole ribotide (AIR) from de novo purine biosynthesis. ThiC catalyzes formation of HMP-P from AIR, which is subsequently phosphorylated prior to being condensed with THZ-P to form thiamine-phosphate. Thiamine-phosphate is further phosphorylated to thiamine-pyrophosphate (TPP). (Right) Coenzyme A is synthesized from pantothenate in five steps. The production of the pantoate is predominantly catalyzed from ketopantoate, an intermediate in valine biosynthesis, by PanE. The branched-chain amino acid biosynthetic enzyme acetohydroxyacid isomoreductase (IlvC) has weak ketopantoate reductase activity.
